YNCJ0023C (SGD:S000006727)
Organism: Saccharomyces cerevisiae S288C
Type: Gene Ontology causal activity model

Annotated activities:
- YNCJ0023C acts in translational elongation [curator inference: PMID 9023104]
- YNCJ0023C acts in regulation of translation in response to stress [direct assay: PMID 27609601]
- YNCJ0023C has ribosome binding [direct assay: PMID 27609601]
- YNCJ0023C has translation repressor activity [direct assay: PMID 27609601]
- YNCJ0023C has triplet codon-amino acid adaptor activity [match to sequence model: PMID 9023104]
Other statements:
- YNCJ0023C (located in cytosol) [curator inference: PMID 9023104]